Feist2014 - Geobacter metallireducens GS-15 metabolism (BioModels MODEL2204190002): Energy Metabolism
Organism: Geobacter metallireducens
27 reactions and 130 genes.

- ATP + H2O → ADP + H+ + Phosphate in the cytosol. ATP maintenance requirement (EC 3.6.1.15, 3.6.1.3, 3.6.1.5), spontaneous (no gene).
- 3 ADP [cytosol] + 3 Phosphate [cytosol] + 10 H+ [periplasm] ⇌ 3 ATP [cytosol] + 7 H+ [cytosol] + 3 H2O [cytosol]. ATP synthase (10 protons for 3 ATP) (periplasm) (EC 3.6.3.14), encoded by Gmet_3359 and Gmet_3360 and Gmet_3405 and Gmet_3406 and Gmet_3407 and Gmet_3408 and Gmet_3409 and Gmet_3410 and Gmet_3411.
- 2 Flavodoxin reduced + H+ + NADH + 2 NADP+ ⇌ 2 flavodoxin semi oxidized + NAD+ + 2 NADPH in the cytosol. Flavodoxin : nadp reductase (EC 1.18.1.2), encoded by Gmet_3022 and Gmet_3023.
- H+ + NADH → H2 + NAD+ in the cytosol. NAD-linked hydrogenase (EC 1.12.1.2), encoded by (Gmet_1109 and Gmet_1110 and Gmet_1111 and Gmet_1112 and Gmet_1113) or (Gmet_3319 and Gmet_3320 and Gmet_3321 and Gmet_3323). Closed in the default model.
- 2 Ferrocytochrome C [cytosol] + 4 H+ [cytosol] + 0.5 O2 [cytosol] → 2 Ferricytochrome c [cytosol] + H2O [cytosol] + 2 H+ [periplasm]. cytochrome-c oxidase (2 protons translocated) periplasm (EC 1.9.3.1), encoded by Gmet_0249 and Gmet_0250 and Gmet_0251 and Gmet_0252.
- Ferricytochrome c + Ferrocytochrome ⇌ Ferricytochrome b + Ferrocytochrome C in the cytosol. Cytochrome b Cytochrome c electron transfer, encoded by Gmet_3091.
- 2 Ferricytochrome b [cytosol] + Menaquinol 8 [cytosol] → 2 Ferrocytochrome [cytosol] + Menaquinone 8 [cytosol] + 2 H+ [periplasm]. Cytochrome b Menaquinone oxidoreductase, encoded by Gmet_2929.
- FADH2 + Menaquinone 8 → FAD + Menaquinol 8 in the cytosol. Menaquinone:FAD oxidoreductase, encoded by ((Gmet_0683 and Gmet_0684) and Gmet_0685) or ((Gmet_2066 and Gmet_2067) and Gmet_2065) or ((Gmet_2257 and Gmet_2258) and Gmet_2255) or ((Gmet_2152 and Gmet_2153) and Gmet_2070) or ((Gmet_1525 and Gmet_1526) and Gmet_1527) or ((Gmet_2262 and Gmet_2263) and Gmet_2264) or ((Gmet_1712 and Gmet_1713) and Gmet_1714) or ((Gmet_2265 and Gmet_2266) and Gmet_2267).
- 2 H+ [cytosol] + Menaquinol 8 [cytosol] + 0.5 O2 [cytosol] → H2O [cytosol] + Menaquinone 8 [cytosol] + 2 H+ [periplasm]. cytochrome oxidase bd (menaquinol-8: 2 protons) (periplasm), encoded by Gmet_1929 and Gmet_1930 and Gmet_2633 and Gmet_2634.
- 3 H+ [cytosol] + Menaquinone 8 [cytosol] + Formate [periplasm] ⇌ Menaquinol 8 [cytosol] + CO2 [periplasm] + 2 H+ [periplasm]. Formate Dehydrogenase (menaquinone-8) (periplasm) 2 protons (EC 1.2.2.1), encoded by Gmet_1004 and Gmet_1059 and Gmet_1060 and Gmet_1061.
- 2 Ferricytochrome c [cytosol] + H+ [cytosol] + Menaquinol 8 [cytosol] → 2 Ferrocytochrome C [cytosol] + Menaquinone 8 [cytosol] + 3 H+ [periplasm]. Menaquinone cytochrome oxidoreductase (periplasmic) 3 proton translocated / 2e-, encoded by (Gmet_1809 and Gmet_1810 and Gmet_1811) or (Gmet_1922 and Gmet_1923 and Gmet_1924) or (Gmet_0536 and Gmet_0537 and Gmet_0538 and Gmet_0539 and Gmet_0541 and Gmet_3585).
- Ferrocytochrome C [cytosol] + H+ [periplasm] + Periplasmic cytochromes c type oxidized [periplasm] ⇌ Ferricytochrome c [cytosol] + H+ [cytosol] + Periplasmic cytochromes c type - reduced [periplasm]. Periplasmic Cytochromes Intracellular cytochrome electron transfer (proton coupled, 1 H+ in), encoded by Gmet_3091 and Gmet_2902.
- Outer Membrane Cytochrome c type oxidized (high potential) [extra-organism] + Periplasmic cytochromes c type - reduced [periplasm] → Outer Membrane Cytochrome c reduced (high potential) [extra-organism] + Periplasmic cytochromes c type oxidized [periplasm]. Outer Membrane Cytochrome Periplasmic Cytochrome redox (electrons Out), encoded by Gmet_0930 and Gmet_2902.
- Anode (oxidized) + Outer Membrane Cytochrome c reduced (high potential) → Anode (reduced) + Outer Membrane Cytochrome c type oxidized (high potential) in the extra-organism. Electrode Cytochrome interaction - Anode (Electrons Out), encoded by Gmet_0930 or Gmet_0557 or Gmet_0581 or Gmet_0558.
- Outer Membrane Cytochrome c type reduced 1(low potential) [extra-organism] + Periplasmic cytochromes c type oxidized [periplasm] → Outer Membrane Cytochrome c type oxidized (low potential) [extra-organism] + Periplasmic cytochromes c type - reduced [periplasm]. Outer Membrane Cytochrome Periplasmic Cytochrome redox (electrons in), no gene assigned.
- Cathode (reduced) + Outer Membrane Cytochrome c type oxidized (low potential) → Cathode (Oxidized) + Outer Membrane Cytochrome c type reduced 1(low potential) in the extra-organism. Electrode Cytochrome interaction - Cathode (Electrons In), no gene assigned.
- Outer Membrane Cytochrome c type reduced 1(low potential) [extra-organism] + Periplasmic cytochromes c type oxidized 1 [periplasm] → Outer Membrane Cytochrome c type oxidized (low potential) [extra-organism] + Perimplasmic cytochromes c type reduced 1 [periplasm]. Outer Membrane Cytochrome Periplasmic Cytochrome redox (electrons in), no gene assigned.
- ferredoxin (oxidized form 4:2) [cytosol] + 2 H+ [periplasm] + 2 Perimplasmic cytochromes c type reduced 1 [periplasm] ⇌ ferredoxin (reduced form 4:2) [cytosol] + 2 H+ [cytosol] + 2 Periplasmic cytochromes c type oxidized 1 [periplasm]. Ferredoxin cytochrome c reductase ( 2 protons), encoded by Gmet_1241 or Gmet_1033 or Gmet_0148 or Gmet_3492 or Gmet_3170.
- ferredoxin (reduced form 4:2) + H+ + NADH + 2 NADP+ ⇌ ferredoxin (oxidized form 4:2) + NAD+ + 2 NADPH in the cytosol. Ferredoxin : nadp reductase (EC 1.18.1.2), encoded by Gmet_3022 and Gmet_3023.
- FADH2 + ferredoxin (reduced form 4:2) + 2 NAD+ ⇌ FAD + ferredoxin (oxidized form 4:2) + 2 NADH in the cytosol. NAD:FAD oxidoreductase, encoded by (Gmet_0683 and Gmet_0684) or (Gmet_2066 and Gmet_2067) or (Gmet_2257 and Gmet_2258) or (Gmet_2152 and Gmet_2153) or (Gmet_1525 and Gmet_1526) or (Gmet_2262 and Gmet_2263) or (Gmet_1712 and Gmet_1713) or (Gmet_2265 and Gmet_2266) or (Gmet_3300 and Gmet_3301).
- ferredoxin (reduced form 4:2) + 4 H+ + 4 lipoyl carrier protein LarG + Menaquinol 8 + 2 NADPH → 4 dihydrolipoyl carrier protein LarG + ferredoxin (oxidized form 4:2) + Menaquinone 8 + 2 NADP+ in the cytosol. Heterodisulfide reductase (Geobacter), encoded by Gmet_3424 and Gmet_3425 and Gmet_3426 and Gmet_3427 and Gmet_3428 and Gmet_3430 and Gmet_3431. Closed in the default model.
- H+ + Menaquinone 8 + NADH → Menaquinol 8 + NAD+ in the cytosol. NADH dehydrogenase (menaquinone-8 & 0 protons) (EC 1.6.5.3), encoded by Gmet_0771.
- Menaquinol 8 [cytosol] → Menaquinone 8 [cytosol] + H2 [periplasm]. hydrogenase (menaquinole, no proton translocation) (periplasm), encoded by (Gmet_3329 and Gmet_3330 and Gmet_3331 and Gmet_3332) and (Gmet_0116 and Gmet_0117 and Gmet_0118 and Gmet_0119 and Gmet_0120 and Gmet_3156). Closed in the default model.
- 4 H+ [cytosol] + Menaquinone 8 [cytosol] + NADH [cytosol] → Menaquinol 8 [cytosol] + NAD+ [cytosol] + 3 H+ [periplasm]. NADH dehydrogenase (menaquinone-8 & 3 protons) (periplasm) (EC 1.6.5.3), encoded by (Gmet_3342 and Gmet_3343 and Gmet_3344 and Gmet_3345 and Gmet_3346 and Gmet_3347 and Gmet_3348 and Gmet_3349 and Gmet_3350 and Gmet_3351 and Gmet_3352 and Gmet_3353 and Gmet_3354 and Gmet_3355) or (Gmet_0152 and Gmet_0153 and Gmet_0154 and Gmet_0157 and Gmet_0159 and Gmet_0161 and Gmet_0163 and Gmet_0165 and Gmet_0167 and Gmet_0168 and Gmet_0171 and Gmet_0172).
- H+ + Menaquinone 8 + NADPH → Menaquinol 8 + NADP+ in the cytosol. NADPH Quinone Reductase (Menaquinone-8) (EC 1.6.99.6), encoded by (Gmet_3022 and Gmet_3023) or Gmet_0771.
- NADH + 2 rubredoxin oxidized → H+ + NAD+ + 2 rubredoxin reduced in the cytosol. Rubredoxin oxidoreductase, encoded by (Gmet_3171 and Gmet_1148) or (Gmet_3241 and Gmet_1148).
- 4 H+ + O2 + 4 rubredoxin reduced → 2 H2O + 4 rubredoxin oxidized in the cytosol. Rubredoxin oxygen reductase, encoded by (Gmet_3171 and Gmet_3243) or (Gmet_3241 and Gmet_3243).